# hsa-miR-6845-3p

Organism: Homo sapiens
Source: miRTarBase
Content: experimentally tested microRNA to target interactions; genes are those of the organism named

Weak evidence from HITS-CLIP, PMID 19536157 (64):
ACADL, ASIC4, ATOSB, ATP2B1, CLIC5, CRTC1, CSNK1A1, CSNK1G3, DIP2A, EDN2, EMCN, EPHB4, F9, FAM3D, FMNL3, GALP, GARIN1A, GDF6, GJB1, GMPR, GPT2, HLA-B, HNRNPA3, KCNC3, LDLRAD4,
LGSN, LIF, LINC02898, LRATD1, LRRC4, MAPK1, MFRP, MUC17, NCAPG2, NLN, NPVF, PALM, PEAK1, PGK1, PHF8, PINX1, PLXNA2, PPP1CB, PPP6R1, RAB3C, RNF217, SAMD15, SKA1, SMG1, STK40,
STMN4, SZT2, TBC1D30, TFAP2B, TGFA, THBS2, TMPRSS11B, TMPRSS5, TRDN, TTLL11, VMP1, YPEL1, ZNF343, ZSWIM9

Weak evidence from HITS-CLIP, PMID 21572407 (1):
VCAM1

Weak evidence from HITS-CLIP, PMID 23313552 (8):
ZNF594 HNRNPA1L2 ZNF682 HNRNPA1 MIDN ARPP19 RPP25 ZNF208

Weak evidence from HITS-CLIP, PMID 23824327 (136):
IPO9 TBL2 IER5 RUNX1T1 FAM110A MGAT5 ZNF551 PHF3 CRISP1 PWWP2A SLC5A12 BSND OPRM1 SUGT1 GATM NFAM1 HOXA13 COG6 ZFP1 UNC5B PMEPA1 TXLNB SPATS2L HS3ST1 PLPP3
HSPA5 PLXNA3 TIMM10 TMEM239 FBXO2 HHAT IFT38 AIFM2 DISC1 RBM20 A4GALT FOXE1 SND1 PITPNM3 FGF9 TECPR2 CAPRIN1 GALC ALDOA TRIM66 NFIX TRIM33 ZMYM6 KLHL12 PTCD3
CACNG8 AGTRAP CATSPER4 PSD4 S1PR1 DENR CPXM2 EPHX2 PHF13 ATP9A STAT3 MEI1 GAPVD1 ATP6AP1L SPI1 ATXN7 TMEM45B ZNF488 EMX2 TDRD6 GATD3 LTF POU3F1 MTA3 CCR5
CDH8 ERCC1 PHF21B SPIB NFE2L1 SMG7 CALHM5 PATJ NBPF3 PELI1 STC2 RAP2B MYPN CDC42EP4 SEC63 PTGIS ZDHHC21 PKHD1L1 ZNF518B GK5 CD68 TSHZ2 NFYA MAGEB4 ZBTB21
SEMA7A FAXC CSNK2A1 CEP104 UNC45B NUP42 CYLD NIPA1 OLIG3 SIK2 SMUG1 SERPINC1 SEMA3E PAK6 USP22 SP9 SHOX2 DLX3 UBXN2A CYBB DEPP1 TSKU SLC43A2 CCDC174 C1orf50
RNF11 OR6A2 TRIB2 KCNJ11 ATP1A3 HBEGF ONECUT3 JPH3 FCRL4 TENT5A POU2F1

Weak evidence from HITS-CLIP, PMID 24906430 (4):
LINS1 ABCF3 YAE1 MCTS1

Weak evidence from HITS-CLIP, PMID 27418678 (1):
ZRSR2P1

Weak evidence from PAR-CLIP, PMID 20371350 (13):
- G3BP1 (G3BP stress granule assembly factor 1)
- MPRIP (myosin phosphatase Rho interacting protein)
- RPS21 (ribosomal protein S21)
- ZNF107 (zinc finger protein 107)
- ZNF23 (zinc finger protein 23)
- ZNF286A (zinc finger protein 286A)
- ZNF286B (zinc finger protein 286B (pseudogene))
- ZNF415 (zinc finger protein 415)
- ZNF431 (zinc finger protein 431)
- ZNF468 (zinc finger protein 468)
- ZNF480 (zinc finger protein 480)
- ZNF611 (zinc finger protein 611)
- ZNF83 (zinc finger protein 83)

Weak evidence from PAR-CLIP, PMID 21572407 (3):
- ARL8A (ARF like GTPase 8A)
- ZNF117 (zinc finger protein 117)
- ZNF439 (zinc finger protein 439)

Weak evidence from PAR-CLIP, PMID 22012620 (9):
BCL2L2, CFAP97D1, GJB7, KREMEN1, LSAMP, PIGA, SNRK, TGOLN2, TRUB1

Weak evidence from PAR-CLIP, PMID 22100165 (2):
- ABLIM1 (actin binding LIM protein 1)
- KARS1 (lysyl-tRNA synthetase 1)

Weak evidence from PAR-CLIP, PMID 23446348 (5):
- TUBB4A (tubulin beta 4A class IVa)
- ARHGDIA (Rho GDP dissociation inhibitor alpha)
- ZNF616 (zinc finger protein 616)
- ZNF701 (zinc finger protein 701)
- ZNF90 (zinc finger protein 90)

Weak evidence from PAR-CLIP, PMID 23592263 (7):
- EPN1 (epsin 1)
- RHOB (ras homolog family member B)
- NACC1 (nucleus accumbens associated 1)
- PPIA (peptidylprolyl isomerase A)
- TMEM126B (transmembrane protein 126B)
- ZNF138 (zinc finger protein 138)
- PANK1 (pantothenate kinase 1)

Weak evidence from PAR-CLIP, PMID 23708386 (1):
C2CD4B

Weak evidence from PAR-CLIP, PMID 24398324 (7):
- CBARP (CACN subunit beta associated regulatory protein)
- PTCH2 (patched 2)
- VAV3 (vav guanine nucleotide exchange factor 3)
- ZNF622 (zinc finger protein 622)
- ZNF667 (zinc finger protein 667)
- ZNF669 (zinc finger protein 669)
- ZNF791 (zinc finger protein 791)

Weak evidence from PAR-CLIP, PMID 26701625 (2):
TRAF7, C2CD4C

Weak evidence from PAR-CLIP, PMID 27292025 (1):
- LDLR (low density lipoprotein receptor)
